Left side:
- a beta-D-Gal-(1->4)-beta-D-Glc-(1<->1)-Cer(d18:1(4E)) [β-D-galactosyl-(1→4)-β-D-glucosyl-(1↔1)-N-acylsphingosine]: CHEBI:17950; formula C31H56NO13R, charge 0; SMILES *C(=O)N[C@@H](CO[C@@H]1O[C@H](CO)[C@@H](O[C@@H]2O[C@H](CO)[C@H](O)[C@H](O)[C@H]2O)[C@H](O)[C@H]1O)[C@H](O)/C=C/CCCCCCCCCCCCC
- H2O [water]: CHEBI:15377; formula H2O, charge 0; SMILES O
Right side:
- a beta-D-glucosyl-(1<->1')-N-acylsphing-4-enine [β-D-glucosyl-N-acylsphingosine]: CHEBI:22801; formula C25H46NO8R, charge 0; SMILES *C(=O)N[C@@H](CO[C@@H]1O[C@H](CO)[C@@H](O)[C@H](O)[C@H]1O)[C@H](O)/C=C/CCCCCCCCCCCCC
- D-galactose [D-galactopyranose]: CHEBI:4139; formula C6H12O6, charge 0; SMILES OC[C@H]1OC(O)[C@H](O)[C@@H](O)[C@H]1O
Reaction SMILES (left to right): *C(=O)N[C@@H](CO[C@@H]1O[C@H](CO)[C@@H](O[C@@H]2O[C@H](CO)[C@H](O)[C@H](O)[C@H]2O)[C@H](O)[C@H]1O)[C@H](O)/C=C/CCCCCCCCCCCCC.[H]O[H]>>*C(=O)N[C@@H](CO[C@@H]1O[C@H](CO)[C@@H](O)[C@H](O)[C@H]1O)[C@H](O)/C=C/CCCCCCCCCCCCC.OC[C@H]1OC(O)[C@H](O)[C@@H](O)[C@H]1O
Status: approved, chemically balanced.

Literature: PMID:4522795

These participants make up RHEA:48060: a beta-D-Gal-(1->4)-beta-D-Glc-(1<->1)-Cer(d18:1(4E)) + H2O = a beta-D-glucosyl-(1<->1')-N-acylsphing-4-enine + D-galactose
Specific form of: a beta-D-galactosyl-(1->4)-beta-D-glucosyl-(1<->1)-ceramide + H2O = a beta-D-glucosylceramide + D-galactose (RHEA:48056)
